iIT341: Transport, ABC system
Organism: Helicobacter pylori 26695
9 reactions and 4 genes.

- ATP [cytosol] + H2O [cytosol] + L-Histidine [extracellular space] => ADP [cytosol] + H+ [cytosol] + L-Histidine [cytosol] + Phosphate [cytosol]. L-histidine transport via ABC system (EC 3.6.3.21), no gene assigned. Rhea 29893, 29894; MetaNetX MNXR100644.
- ATP [cytosol] + H2O [cytosol] + L-Methionine [extracellular space] => ADP [cytosol] + H+ [cytosol] + L-Methionine [cytosol] + Phosphate [cytosol]. L-methionine transport via ABC system, no gene assigned. Rhea 29780, 29779; MetaNetX MNXR101489.
- ATP [cytosol] + H2O [cytosol] + L-Isoleucine [extracellular space] => ADP [cytosol] + H+ [cytosol] + L-Isoleucine [cytosol] + Phosphate [cytosol]. L-isoleucine transport via ABC system, no gene assigned. Rhea 29820, 29819; MetaNetX MNXR100821.
- ATP [cytosol] + H2O [cytosol] + Nickel [extracellular space] => ADP [cytosol] + H+ [cytosol] + Nickel [cytosol] + Phosphate [cytosol]. Nickel transport via ABC system (EC 3.6.3.24), encoded by HP1077 and metN. Rhea 15557, 15558; MetaNetX MNXR101959.
- ATP [cytosol] + H2O [cytosol] + L-Leucine [extracellular space] => ADP [cytosol] + H+ [cytosol] + L-Leucine [cytosol] + Phosphate [cytosol]. L-leucine transport via ABC system, no gene assigned. Rhea 29810, 29808; MetaNetX MNXR101054.
- H+ [extracellular space] + Orotate [extracellular space] => H+ [cytosol] + Orotate [cytosol]. Orotic acid transport inout via proton symporter, no gene assigned. MetaNetX MNXR102227.
- ATP [cytosol] + H2O [cytosol] + Thiamin [extracellular space] => ADP [cytosol] + H+ [cytosol] + Phosphate [cytosol] + Thiamin [cytosol]. Thiamine transport via ABC system, no gene assigned. MetaNetX MNXR138862.
- ATP [cytosol] + H2O [cytosol] + L-Proline [extracellular space] => ADP [cytosol] + H+ [cytosol] + Phosphate [cytosol] + L-Proline [cytosol]. L-proline transport via ABC system, encoded by HP0819 and HP0818. Rhea 29816, 29817; MetaNetX MNXR103210.
- ATP [cytosol] + H2O [cytosol] + L-Valine [extracellular space] => ADP [cytosol] + H+ [cytosol] + Phosphate [cytosol] + L-Valine [cytosol]. L-valine transport via ABC system, no gene assigned. Rhea 29805, 29803; MetaNetX MNXR105187.

Genes: HP1077, metN, HP0819, HP0818